Enzyme: PR:Q92831
Species: Homo sapiens
Database: iPTMnet

Substrates (acetylation sites) (2):
- CDT1 (chromatin licensing and DNA replication factor 1): K24 (PRO); K49 (PRO); PMID 19276081
- RELA (RELA proto-oncogene, NF-kB subunit): K122 (PRO); K123 (PRO); PMID 12419806
